Organisms with evidence: Brassica napus, Glycine max, Hordeum vulgare, Oryza sativa, Pisum sativum, Ricinus communis, Solanum lycopersicum, Solanum tuberosum, Spinacia oleracea, Zea mays, Arabidopsis thaliana
Source: PlantCyc 17.0

Reactions in order (part 2 of 3):
7. ATP + β-D-fructofuranose 6-phosphate => H+ + ADP + β-D-fructofuranose 1,6-bisphosphate (EC 2.7.1.11)
   enzyme: 6-phosphofructokinase [Arabidopsis thaliana], encoded by AT4G32840, AT5G56630, AT5G61580, AT4G26270, AT4G29220
   enzyme: 6-phosphofructokinase [Musa acuminata], gene not recorded; inhibited by 3-phospho-D-glyceroyl phosphate, 2-phosphoglycolate, phosphoenolpyruvate, ADP; evidence: PMID 12721855. Note: Two enzymes with ATP-dependent fructose 6-phosphate 1-phosphotransferase activity (PFK) resolved into distinct peaks by FPLC were isolated from clarified extracts of Musa acuminata fruits (which had been treated with ethene and allowed to ripen for five days at 25°C). The second peak named PFK II (this enzyme) was purified 344-fold to a final specific activity of 5.5 units.mg^-1. Both isoforms (PFK I and PFK II) were unstable and could not be purified beyond gel filtration FPLC. However, since the unpure preparations were devoid of contaminating activities (listed in ), the preparations were considered suitable for further kinetic characterization. No activity was detected when β-D-fructofuranose 6-phosphate was replaced by β-D-glucose 6-phosphate, β-D-glucopyranose 1-phosphate or β-D-fructofuranose 1-phosphate. Positive cooperativity was demonstrated for β-D-fructofuranose 6-phosphate, whereas ATP binding followed Michaelis-Menten kinetics. Alternative nucleoside triphosphates can be used in place of ATP (although it is the preferred form), but, when ADP, UDP or PPi were used, no activity was detected.
   enzyme: 6-phosphofructokinase [Ricinus communis], gene not recorded; inhibited by 2-phospho-D-glycerate, ATP, 3-phospho-D-glycerate, phosphoenolpyruvate, 2-phosphoglycolate; evidence: PMID 16667239. Note: An enzyme with ATP:fructose 6-phosphate 1-phosphotransferase (PFK) was isolated from the leaf chloroplasts of Ricinus communis. The enzyme was shown to be more stable than its cytosolic counterpart (see cytosolic 6-phosphofructokinase; this is in contrast to what had been observed for cucumber PFKs, where the cytosolic isoform was the more stable ). 99% of the contaminating hexose phosphate isomerase activity in the preparation was removed by AMP-agarose chromatography. The enzyme exhibits hyperbolic ATP saturation kinetics at both pH 8.0 and 7.0. At pH 8.0, the enzyme is inhibited by ATP at concentrations above 5 mM, whereas, at pH 7.2, it is strongly inhibited by ATP concentrations above 0.5 mM. High concentrations of β-D-fructofuranose 6-phosphate relieve the ATP inhibition. Inhibition studies suggest that this enzyme is inactive during starch buildup and is activated during starch degradation.
   enzyme: 6-phosphofructokinase [Ricinus communis], gene not recorded; activated by citrate (allosteric), β-D-fructofuranose 6-phosphate (allosteric); inhibited by phosphoenolpyruvate, sodium sulfate, ADP (uncompetitive), ADP (competitive), 2-phospho-D-glycerate, 3-phospho-D-glycerate, ATP; located in leucoplast; evidence: PMID 16667239, 6448583, 6448584. Note: An enzyme with ATP:fructose 6-phosphate 1-phosphotransferase (PFK) was isolated from crude endosperm extracts of Ricinus communis [PMID 6448583, 16667239]. The enzyme has a pH optimum from 7.6 to 8.0.
   enzyme: 6-phosphofructokinase [Musa acuminata], gene not recorded; activated by phosphate; inhibited by 3-phospho-D-glyceroyl phosphate, 2-phosphoglycolate, ADP, 2-phospho-D-glycerate, phosphoenolpyruvate; located in plastid; evidence: PMID 12721855. Note: Two enzymes with ATP-dependent fructose 6-phosphate 1-phosphotransferase activity (PFK) resolved into distinct peaks by FPLC were isolated from clarified extracts of Musa acuminata fruits (which had been treated with ethene and allowed to ripen for five days at 25°C). The first peak named PFK I (this enzyme) was purified 375-fold to a final specific activity of 6.0 units.mg^-1. Both isoforms (PFK I and PFK II) were unstable and could not be purified beyond gel filtration FPLC. However, since the unpure preparations were devoid of contaminating activities (listed in ), the preparations were considered suitable for further kinetic characterization. No activity was detected when β-D-fructofuranose 6-phosphate was replaced by β-D-glucose 6-phosphate, β-D-glucopyranose 1-phosphate or β-D-fructofuranose 1-phosphate. Positive cooperativity was demonstrated for β-D-fructofuranose 6-phosphate, whereas ATP binding followed Michaelis-Menten kinetics. Alternative nucleoside triphosphates can be used in place of ATP, but, when ADP, UDP or PPi were used, no activity was detected. This peak is thought to correspond to the plastidic form of the enzyme.
   enzyme: 6-phosphofructokinase [Ricinus communis], gene not recorded; inhibited by ATP; evidence: PMID 6448583, 6448584, 16667239. Note: A cytoplasmic enzyme with ATP:fructose 6-phosphate 1-phosphotransferase (PFK) was isolated from crude endosperm extracts of Ricinus communis [PMID 6448583, 16667239]. The enzyme has a broad pH optimum from 6.7 to 8.3.
   enzyme: 6-phosphofructokinase [Ricinus communis], gene not recorded; inhibited by ATP; evidence: PMID 16667239. Note: A cytoplasmic enzyme with ATP:fructose 6-phosphate 1-phosphotransferase (PFK) was isolated from the leaf of Ricinus communis. The enzyme was shown to be less stable than its chloroplastic counterpart (see chloroplastic 6-phosphofructokinase|; this is in contrast to what had been observed for cucumber PFKs, where the cytosolic isoform was the more stable ). The enzyme exhibits hyperbolic ATP saturation and hyperbolic β-D-fructofuranose 6-phosphate saturation kinetics at both pH 7.0 and pH 8.0, and its kinetics are similar at both pH values. The enzyme is extremely unstable and loses 70% of its activity when stored at 4°C for 20 h. The enzyme is most stable when in presence of 5 mM MgCl2 and 20% (v/v) ethylene glycol.
8. β-D-fructofuranose 1,6-bisphosphate <=> glycerone phosphate + D-glyceraldehyde 3-phosphate (EC 4.1.2.13)
   enzyme: fructose-1,6-bisphosphate aldolase [Zea mays], gene not recorded (protein chloroplastic fructose-bisphosphate aldolase); evidence: PMID 16664617. Note: A chloroplastic enzyme with fructose-1,6-bisphosphate aldolase activity was isolated from the leaves of well developed corn (Zea mays L. Inrafrueh) plants. This enzyme was separated from its cytosolic homolog isolated simultaneously (see cytosolic fructose-bisphosphate aldolase). In addition to fructose-1,6-bisphosphate, the enzyme was shown to catalyze the aldol cleavage of fructose-1-phosphate. The chrloroplastic enzyme represented 95.5% of the total leaf aldolase activity. Additionally, this chloroplast aldolase was shown to have a Km (F1,6P) value 5 times higher than that of the cytosol aldolase. However, the Km (F1P) values for either enzymes are relatively similar.
   enzyme: fructose-1,6-bisphosphate aldolase [Pisum sativum], gene not recorded (protein cytosolic fructose-bisphosphate aldolase); evidence: PMID 16664617. Note: A cytosolic enzyme with fructose-1,6-bisphosphate aldolase activity was isolated from the shoots of well developed pea (Pisum sativum) plants. This enzyme was separated from its plastidic homolog isolated simultaneously (see chloroplastic fructose-bisphosphate aldolase). In addition to β-D-fructofuranose 1,6-bisphosphate, the enzyme was shown to catalyze the aldol cleavage of β-D-fructofuranose 1-phosphate. The cytosolic enzyme represented 9% of the total leaf aldolase activity. Additionally, this cytosol aldolase was shown to have a Km (F1,6P) value 5 times smaller than that of the chloroplast aldolase. However, the Km (F1P) values for either enzymes are relatively similar.
   enzyme: fructose-1,6-biphosphate aldolase [Pisum sativum], gene not recorded. Note: Fructose-1,6-biphosphate aldolase isolated from Pisum sativum is a homotetrameric class I aldolase (activity independent upon divalent cations) which was shown to catalyze the reversible cleavage of fructose-1,6-biphosphate into glyceraldehyde-3-phosphate and dihydroxyacetone. Like many other aldolases this enzyme could convert both fructose-1,6-biphosphate and fructose-1-phosphate.
   enzyme: fructose-1,6-bisphosphate aldolase [Pisum sativum], gene not recorded (protein chloroplastic fructose-bisphosphate aldolase); evidence: PMID 16664617. Note: A chloroplastic enzyme with fructose-1,6-bisphosphate aldolase activity was isolated from the shoots of well developed pea (Pisum sativum) plants. This enzyme was separated from its cytosolic homolog isolated simultaneously (see cytosolic fructose-bisphosphate aldolase). In addition to β-D-fructofuranose 1,6-bisphosphate, the enzyme was shown to catalyze the aldol cleavage of β-D-fructofuranose 1-phosphate. The chrloroplastic enzyme represented 91% of the total leaf aldolase activity. Additionally, this chloroplast aldolase was shown to have a Km (F1,6P) value 5 times higher than that of the cytosol aldolase. However, the Km (F1P) values for either enzymes are relatively similar.
   enzyme: fructose-1,6-bisphosphate aldolase [Vigna radiata], gene not recorded; inhibited by ATP, D-ribose 5-phosphate (competitive), ADP (competitive), AMP (competitive); evidence: PMID 15896364. Note: A cytosolic class I (non-metal requiring) fructose-1,6-bisphosphate aldolase was isolated from 30 h-germinated Mung beans (Vigna radiata). The enzyme was purified 1078-fold to a final specific activity of 15.1 U.mg-1. The native enzyme appears to be a homotetramer of 160 kDa (assessed by gel filtration). In addition to β-D-fructofuranose 1,6-bisphosphate, it was shown that the enzyme could also catalyze the aldol cleavage of D-sedoheptulose 1,7-bisphosphate. The enzyme was, however, unable to catalyze the conversion of β-D-fructofuranose 1-phosphate and β-D-fructofuranose 6-phosphate.
   enzyme: fructose-1,6-bisphosphate aldolase [Spinacia oleracea], gene not recorded (protein cytosolic fructose-bisphosphate aldolase); evidence: PMID 16664617. Note: A cytosolic enzyme with fructose-1,6-bisphosphate aldolase activity was isolated from the leaves of well developed spinach (Spinacia oleracea L. Monopa) plants. This enzyme was separated from its plastidic homolog isolated simultaneously (see chloroplastic fructose-bisphosphate aldolase). In addition to β-D-fructofuranose 1,6-bisphosphate, the enzyme was shown to catalyze the aldol cleavage of β-D-fructofuranose 1-phosphate. The cytosolic enzyme represented 8% of the total leaf aldolase activity. Additionally, this cytosol aldolase was shown to have a Km (F1,6P) value 5 times smaller than that of the chloroplast aldolase. However, the Km (F1P) values for either enzymes are relatively similar.
   enzyme: fructose-1,6-bisphosphate aldolase [Spinacia oleracea], gene not recorded (protein chloroplastic fructose-bisphosphate aldolase); evidence: PMID 16664617. Note: A chloroplastic enzyme with fructose-1,6-bisphosphate aldolase activity was isolated from the leaves of well developed spinach (Spinacia oleracea L. Monopa) plants. This enzyme was separated from its cytosolic homolog isolated simultaneously (see cytosolic fructose-bisphosphate aldolase). In addition to β-D-fructofuranose 1,6-bisphosphate, the enzyme was shown to catalyze the aldol cleavage of β-D-fructofuranose 1-phosphate. The chrloroplastic enzyme represented 92% of the total leaf aldolase activity. Additionally, this chloroplast aldolase was shown to have a Km (F1,6P) value 5 times higher than that of the cytosol aldolase. However, the Km (F1P) values for either enzymes are relatively similar.
   enzyme: fructose-1,6-biphosphate aldolase [Ricinus communis], gene not recorded; activated by D-ribose 5-phosphate; inhibited by D-gluconate 6-phosphate, dehydroascorbate, phosphoenolpyruvate; evidence: PMID 9675026. Note: Fructose-1,6-biphosphate aldolase isolated from the endosperm of Ricinus communis seeds is a homotetrameric class I aldolase (activity independent upon divalent cations) which was shown to catalyze the reversible cleavage of fructose-1,6-biphosphate into glyceraldehyde-3-phosphate and dihydroxyacetone. The purified protein was shown to be relatively heat stable losing 0 and 22% of its original activity when incubated for 5 min at 50 and 60?C, respectively.
   enzyme: fructose-1,6-bisphosphate aldolase [Triticum aestivum], gene not recorded (protein chloroplastic fructose-bisphosphate aldolase); evidence: PMID 16664617. Note: A chloroplastic enzyme with fructose-1,6-bisphosphate aldolase activity was isolated from the leaves of well developed wheat (Triticum aestivum L. Kolibri) plants. This enzyme was separated from its cytosolic homolog isolated simultaneously (see cytosolic fructose-bisphosphate aldolase). In addition to β-D-fructofuranose 1,6-bisphosphate, the enzyme was shown to catalyze the aldol cleavage of β-D-fructofuranose 1-phosphate. The chrloroplastic enzyme represented 86% of the total leaf aldolase activity. Additionally, this chloroplast aldolase was shown to have a Km (F1,6P) value 5 times higher than that of the cytosol aldolase. However, the Km (F1P) values for either enzymes are relatively similar.
   enzyme: fructose-1,6-phosphate aldolase [Zea mays], gene not recorded; evidence: PMID 2751305. Note: Fructose-1,6-biphosphate aldolase isolated from Zea mays subjected to anaerobiosis is a homotetrameric class I aldolase (activity independent upon divalent cations) which was shown to catalyze the reversible cleavage of fructose-1,6-biphosphate into glyceraldehyde-3-phosphate and dihydroxyacetone. Interestingly, this aldolase shows a high activity towards fructose-1,6-biphosphate and fructose-1-phosphate, suggesting that, at least under anaerobic conditions, fructose-1-phosphate may play an important role in glycolysis in C4 plants.
   enzyme: fructose-1,6-bisphosphate aldolase [Zea mays], gene not recorded (protein cytosolic fructose-bisphosphate aldolase); evidence: PMID 16664617. Note: A cytosolic enzyme with fructose-1,6-bisphosphate aldolase activity was isolated from the leaves of well developed corn (Zea mays L. Inrafrueh) plants. This enzyme was separated from its plastidic homolog isolated simultaneously (see chloroplastic fructose-bisphosphate aldolase). In addition to fructose-1,6-bisphosphate, the enzyme was shown to catalyze the aldol cleavage of fructose-1-phosphate. The cytosolic enzyme represented 4.5% of the total leaf aldolase activity. Additionally, this cytosol aldolase was shown to have a Km (F1,6P) value 5 times smaller than that of the chloroplast aldolase. However, the Km (F1P) values for either enzymes are relatively similar.
   enzyme: fructose-1,6-bisphosphate aldolase [Triticum aestivum], gene not recorded (protein cytosolic fructose-bisphosphate aldolase); evidence: PMID 16664617. Note: A cytosolic enzyme with fructose-1,6-bisphosphate aldolase activity was isolated from the leaves of well developed wheat (Triticum aestivum L. Kolibri) plants. This enzyme was separated from its plastidic homolog isolated simultaneously (see chloroplastic fructose-bisphosphate aldolase). In addition to β-D-fructofuranose 1,6-bisphosphate, the enzyme was shown to catalyze the aldol cleavage of β-D-fructofuranose 1-phosphate. The cytosolic enzyme represented 14% of the total leaf aldolase activity. Additionally, this cytosol aldolase was shown to have a Km (F1,6P) value 5 times smaller than that of the chloroplast aldolase. However, the Km (F1P) values for either enzymes are relatively similar.
9. glycerone phosphate <=> D-glyceraldehyde 3-phosphate (EC 5.3.1.1)
   enzyme: triose-phosphate isomerase [Arabidopsis thaliana], encoded by AT3G55440; evidence: PMID 12881492. Note: A triose-phosphate isomerase (TGI)-encoding gene of Arabidopsis thaliana was cloned through PCR amplification and expressed in E. coli from which recombinant enzymes were extracted. The enzyme proved to be very labile in the absence of bovine serum albumine (BSA) which, being rich in cysteine residues, serves as an antioxidant stabilizing agent. Under these conditions, the enzyme was shown to have triose-phosphate isomerase activity. The activity of the enzyme is reduced to less than 20% in the presence of 2.5 mM glutathione disulfide. This inactivation is reversible by addition of glutathione. In the absence of BSA or L-dithiothreitol, the recombinant enzyme was rapidly and irreversibly inactivated, suggesting that it is subject to spontaneous oxidation. This phenomenon is promoted by the addition of glutathione.
   enzyme: triosephosphate isomerase [Secale cereale], gene not recorded; inhibited by p-hydroxymercuribenzoate, copper sulfate, 2-phospho-D-glycerate (competitive), arsenate (competitive), iodoacetate. Note: A chloroplastic triose-phosphate isomerase (cpTGI) was isolated from the green leaves of six-day-old winter rye (Secale cereale L. cv.Petkus) plants. The protein was purified 256-fold to homogeneity and its kinetic properties assessed.
   enzyme: triosephosphate isomerase [Secale cereale], gene not recorded; inhibited by 2-phosphoglycolate (competitive), copper sulfate, p-hydroxymercuribenzoate, iodoacetate, arsenate (competitive). Note: A cytosolic triose-phosphate isomerase (cTGI) was isolated from the leaves of winter rye (Secale cereale L. cv.Petkus) plants. The protein was purified 369-fold to homogeneity and its kinetic properties assessed.
   enzyme: triose phosphate isomerase [Pisum sativum], gene not recorded; inhibited by ATP, succinate, β-D-fructofuranose 6-phosphate, β-D-fructofuranose 1,6-bisphosphate, 2-phosphoglycolate, β-D-glucose 6-phosphate, chloroacetol-phosphate (irreversible), α-D-glucopyranose 1-phosphate, 2-phospho-D-glycerate (competitive), citrate, 2,3-diphospho-D-glycerate (competitive), phosphoenolpyruvate (competitive), 3-phospho-D-glycerate (competitive). Note: Triose phosphate isomerases catalyze the reversible isomerization of D-glyceraldehyde-3-phosphate and dihydroxyacetone-phosphate. The isozyme isolated from Pisum sativum seeds shows a broad pH optimum from 6.8 to 8.8. The enzyme has been shown to have many inhibitors of which phosphoenolpyruvate (PEP), 2-P-glycerate, 3-P-glycerate and 2-P-glycolate were the strongest, with respective Ki values of 0.1 μM, 6 μM, 50 μM, and 0.6 μM. PEP and 2-P-glycolate were shown to protect the enzyme from inactivation by either heat or chloroacetol-P.
   enzyme: triose-phosphate isomerase [Arabidopsis thaliana], encoded by AT2G21170; located in chloroplast; evidence: PMID 20097871. Note: This enzyme appears to be important for allowing seedlings to make use of seed energy stores before they can become autotrophic. pdTPI had an activity of 32.2 nmol min^-1 mg^-1 when assayed in vitro. A ptPDI mutant with reduced transcript levels (SALK_152526) is severely stunted in growth. The seeds germinate at a rate comparable to wild type seeds but they begin to show aberrant phenotypes 3 to 4 days post-germination. Their cotyledons are paler and their primary roots are shorter than in wild type seedlings. The mutants have fewer chloroplasts per cell and the chloroplast differentiation seems to be delayed. They have fewer starch granules in their stroma. These mutants grow like wild type seedlings under dark-grown conditions. Light-grown pdtpi mutant tissue has roughly 40% less triose phosphate isomerase activity than comparable wild-type tissue. pdtpi seedlings also have elevated levels of glycerol, glycerol-3-phosphate, and dihydroxyacetone phosphate (DHAP) and reduced levels of glyceraldehyde-3-phosphate. The level of methylglyoxal (MG) is doubled in mutant seedlings. Total lipid content is slightly reduced, but there are notable differences between various lipid components (e.g. MGDG vs. DGDG). Overall the changes in composition indicate an enhancement of the eukaryotic galactolipid biosynthesis pathway and a decrease in the prokaryotic pathway variant. DHAP and MG accumulation in the mutant may be responsible for many of the aberrant phenotypes.
10. D-glyceraldehyde 3-phosphate + phosphate + NAD+ <=> H+ + 3-phospho-D-glyceroyl phosphate + NADH (EC 1.2.1.12)
   enzyme: NAD-dependent glyceraldehyde-3-phosphate dehydrogenase [Glycine max], gene not recorded; inhibited by NADH (competitive), 2,3-diphospho-D-glycerate (competitive); evidence: PMID 8031116. Note: Glyceraldehyde-3-phosphate dehydrogenase (GAPDH), isolated from the cytosolic fraction of Glycine max root nodules catalyzes the conversion of glyceraldehyde-3-phosphate to 1,3-diphosphate-glycerate. Like other cytosolic GAPDH it is NAD-dependent (plastidic GAPDH are NADP-dependent). GAPDH is very labile at 25°C with the half-life of activity of less than 1 min at pH 8.5 and approximately 20 min at pH 7.4. The half-life of the enzyme was substantially increased at both pH in the presence of NAD+ and Pi. The Km at the optimum pH of 8.8 was assessed at 240 μM; at physiological pH of 7.4 the Km was 74 μM.
   enzyme: glyceraldehyde-3-phosphate dehydrogenase [Arabidopsis thaliana], encoded by GapCp-1 (AT1G79530), GapCp-2 (AT1G16300); located in plastid; evidence: PMID 19675149. Note: Glycolytic glyceraldehyde-3-phosphate dehydrogenase (GAPDH) catalyzes the conversion of glyceraldehyde-3-phosphate to 1,3-bisphosphoglycerate with concomitant reduction of NAD+ to NADH. Among the seven GAPDH genes in the Arabidopsis genome, two are plastidic, GAPCp1 (At1g79530) and GAPCp2 (At1g16300). In GAPCp1 and GAPCp2 double mutants, the NAD+-dependent GAPDH activity was reduced for about 25% in plastid-enriched fractions, when compared to controls. The double mutant plants had arrested root development, a phenotype could be reversed by serine supplementation in the growth medium. It suggests that the in vivo function of the plastidic GAPDH genes is to supply the 3-phosphoglycerate substrate to the phosphorylated pathway of serine biosynthesis in the plastid.
   enzyme: NAD-dependent glyceraldehyde-3-phosphate dehydrogenase [Pinus sylvestris], encoded by GapCp1; evidence: PMID 7811973. Note: Recombinant glyceraldehyde-3-phosphate dehydrogenase (GAPDH), encoded by the Pinus sylvestris GapCp gene, catalyzes the conversion of glyceraldehyde-3-phosphate (GA3P) to 1,3-diphosphate-glycerate when expressed in E. coli. Unlike most plastidic GAPDHs it is NAD-dependent (plastidic GAPDH are usually thought to be NADP-dependent). No activity was detected in the presence of either NADP+ or NADPH.
   enzyme: glyceraldehyde-3-phosphate dehydrogenase [Arabidopsis thaliana], encoded by AT3G26650; located in chloroplast; evidence: PMID 16258009. Note: The Arabidopsis thaliana gene GalA-1 encoding a glyceraldehyde 3-phosphate dehydrogenase (GAPDH) GapA was expressed in E. coli, purified as monomers. In vitro reconstitution on the GAPDH complex showed that GalA forms a tetramer of apparent mass of 120 kDa in the presence of NAD or NADP. However, activity is higher in the presence of NADP. The protein is redoc insensitive when treated with thioredoxins but was found to be inactivated by oxidized dithiothreitol and other oxidants, including hydrogen peroxide. This inactivation could not be reverted with reductants and depends on the irreversible oxidation of Cys-149. To date it is not known whether GapA-1 and GapA-2 form homo- or hetero-tetramers in vivo.
   enzyme: glyceraldehyde 3-phosphate dehydrogenase [Solanum tuberosum], encoded by GAPC; evidence: PMID 16798850. Note: Transgenic potato plants (Solanum tuberosum cv. Solara) expressing an antisense of the GAPDH-encoding gene GAPC were shown to have a strong reduction in phosphorylating glyceraldehyde 3-phosphate dehydrogenase activity with little impact on leaf and tuber metabolism with the exception of metabolites intimately associated with the reaction..
   follows step 8
11. 3-phospho-D-glyceroyl phosphate + ADP <=> 3-phospho-D-glycerate + ATP (EC 2.7.2.3)
   enzyme: 3-phosphoglycerate kinase [Spinacia oleracea], gene not recorded; inhibited by ATP. Note: A protein with 3-phoshoglycerate kinase activity was purified from a crude extract of spinach (Spinacea oleracea L.). In fact two isoforms of the protein were identified through this procedure: one is chloroplastic (this protein), the other cytosolic (see cytosolic 3-phosphoglycerate kinase). The chloroplastic protein was also purified from isolated chloroplasts, allowing the exact determination of the identity of each crude extract-purified isoform. The chloroplastic protein has a molecular weight of 39 kDa by size exclusion chromatography (41 kDa on SDS-PAGE). The protein is monomeric. Its pH optimum is at 7.5 with a strong drop of activity at higher and lower pH values.
   enzyme: 3-phosphoglycerate kinase [Spinacia oleracea], gene not recorded; inhibited by ATP. Note: A protein with 3-phoshoglycerate kinase activity was purified from a crude extract of spinach (Spinacea oleracea L.). In fact two isoforms of the protein were identified through this procedure: one is cytosolic (this protein), the other chloroplastic (see plastidic 3-phosphoglycerate kinase). The chloroplastic protein was also purified from isolated chloroplasts, allowing the exact determination of the identity of each crude extract-purified isoform. The cytosolic protein has a molecular weight of 39 kDa by size exclusion chromatography (40.7 kDa on SDS-PAGE). The protein is monomeric. Its pH optimum is at 7.5 with a strong drop of activity at higher and lower pH values.

Pathway name: superpathway of anaerobic sucrose degradation (part 2 of 3)
